Compound: Dinotefuran
KEGG compound C18509

Properties
- Formula: C7H14N4O3
- Exact mass: 202.1066
- Mol weight: 202.21

Classification
- Pesticides > Pesticides > Insecticides > Neonicotinoid insecticides
- Animal drugs in Japan > 99  Agents for not mainly purpose of therapeutic > 993  Insecticides and insect-repellents > 9939  Other insecticides and insect repellents

Cross-references
- CAS: 165252-70-0
- PubChem: 124489183
- ChEBI: 39183
